Organism: Corynebacterium aurimucosum ATCC 700975
Source: RegPrecise 3
Regulator type: RNA regulatory element
Size: 1 genes in 1 operons
Method: comparative genomics reconstruction; positions are relative to the first gene's start codon

Regulated operons:
- ileS. Element: GGCGTATGCAGTGAG... at -204 (score 38.6). Genes: ileS (cauri_1656): Isoleucyl-tRNA synthetase (EC 6.1.1.5).

Regulon: T-box(Ile) regulon
Biological process: Amino acid metabolism
Effector: Ile-tRNA
Regulator family: RF00230
Regulog: T-box(Ile) - Corynebacteriaceae
